SELENOS
Organism: Homo sapiens
Protein name: Selenoprotein S

Ligands in cell-cell communication lists:
1. SAA1 (Serum amyloid A-1 protein): listed by NicheNet v1; predicted